Curated chemical-gene interactions, Comparative Toxicogenomics Database
Organism: Mus musculus

The compound results in decreased secretion of protein:
- Il6, Tnf (PMID 9221836)

The compound results in decreased stability of mRNA:
- Il2 (PMID 9925799)

The compound results in increased expression of protein:
- Tnf (PMID 7679225)

Interactions in context:
- the compound binds to and results in increased activity of AHR protein (PMID 18835618)
- Lipopolysaccharides promotes the reaction [the compound results in increased expression of IFNG mRNA] (PMID 7679225)
- Lipopolysaccharides promotes the reaction [the compound results in increased expression of IFNG protein] (PMID 7679225)
- the compound inhibits the reaction [Tetradecanoylphorbol Acetate results in increased expression of IL2 mRNA] (PMID 9925799)
- the compound inhibits the reaction [Tetradecanoylphorbol Acetate results in increased expression of IL2 protein] (PMID 9925799)
- the compound inhibits the reaction [Lipopolysaccharides results in increased expression of IL6 mRNA] (PMID 9201266, 9221836)
- the compound inhibits the reaction [Lipopolysaccharides results in increased expression of IL6 protein] (PMID 9221836)
- the compound inhibits the reaction [[NFKB1 protein binds to NFKB1 protein] which binds to TNF promoter] (PMID 11312646)
- the compound inhibits the reaction [[RELA protein binds to NFKB1 protein] which binds to TNF promoter] (PMID 11312646)
- the compound inhibits the reaction [Lipopolysaccharides results in increased expression of NOS2 protein] (PMID 17355946)
- the compound binds to and results in increased activity of NR1I2 protein (PMID 33049310)
- the compound binds to and results in increased activity of PPARG protein (PMID 33049310)
- the compound inhibits the reaction [Lipopolysaccharides affects the localization of RELA protein] (PMID 11312646)
- Lipopolysaccharides promotes the reaction [the compound results in increased expression of TNF protein] (PMID 7679225)
- the compound inhibits the reaction [Lipopolysaccharides results in increased expression of TNF mRNA] (PMID 11312646, 9201266, 9221836)
- the compound inhibits the reaction [Lipopolysaccharides results in increased expression of TNF protein] (PMID 11312646, 9221836)

Compound: Propanil (MeSH D011411)
